Receptor: PLXNA3
Organism: Homo sapiens
Protein name: Plexin-A3

Ligands in cell-cell communication lists:
SEMA3F (Semaphorin-3F): listed by Baccin 2019 (via LIANA), CellTalkDB, ConnectomeDB2025, EMBRACE (via LIANA), HPMR (via LIANA), LRdb, NicheNet v1, NicheNet v2, OmniPath ligrecextra, Ramilowski 2015, connectomeDB2020, iTALK; secreted ligand; inferred from the human pair; literature supported; stimulation; PMID 15721238, 25143608
SEMA3A (Semaphorin-3A): listed by CellTalkDB, ConnectomeDB2025, EMBRACE (via LIANA), LRdb, NicheNet v1, NicheNet v2, OmniPath ligrecextra, Ramilowski 2015, iTALK; inferred from the human pair; putative; predicted; PMID 32196115, 19020035
FARP2 (FERM, ARHGEF and pleckstrin domain-containing protein 2): listed by CellTalkDB, EMBRACE (via LIANA), LIANA consensus, LRdb, OmniPath ligrecextra, Ramilowski 2015, iTALK; putative; PMID 32196115
SEMA5A (Semaphorin-5A): listed by CellChatDB (via LIANA), CellChatDB v2, Cellinker (via LIANA), LIANA consensus, NicheNet v2; SEMA5 signalling; cell-cell contact; PMID 27533782
SEMA5B (Semaphorin-5B): listed by CellChatDB (via LIANA), CellChatDB v2, Cellinker (via LIANA), LIANA consensus, NicheNet v2; SEMA5 signalling; cell-cell contact; PMID 27533782
CYR61: listed by NicheNet v1; predicted
HLA-E (HLA class I histocompatibility antigen, alpha chain E): listed by NicheNet v1; predicted
PCDHB15 (Protocadherin beta-15): listed by NicheNet v1; predicted
SEMA3B (Semaphorin-3B): listed by NicheNet v2
SEMA3C (Semaphorin-3C): listed by NicheNet v2
SEMA3D (Semaphorin-3D): listed by NicheNet v2
SEMA3G (Semaphorin-3G): listed by NicheNet v2
SEMA4A (Semaphorin-4A): listed by NicheNet v2
SEMA6D (Semaphorin-6D): listed by NicheNet v1; predicted